CCR7 (Homo sapiens): relations recorded in PhosphoSitePlus

CCR7 has its phosphorylation controlled by SRC [PMID 26789922, 31644919].